MNXR154880: Biomass equation LLA specific

Reaction: 0.0064 Polysaccharide units Lactis specific [side 1] + 0.00074 DNA composition lactis specific [side 1] + 0.00015 Lipoteichoic acid n16 with 0 38 ala and 062 gal [side 1] + 0.119 Peptidoglycan [side 1] + 0.004201 Protein for biomass lactis specific v3 [side 1] + 0.00329 RNA biosynthesis lactis [side 1] + 0.000138 Cardiolipin lactis specific [side 1] + 9.6e-05 Diglucosyl 1 2 diacylglycerol [side 1] + 1.3e-05 1 lysyl phosphatidyl glycerol lactis specific [side 1] + 1.3e-05 Monoglucosyl 1 2 diacylglycerol [side 1] + 6.1e-05 Phospatidylglycerol Lactis specific [side 1] + 1e-05 (6S)-5,6,7,8-tetrahydrofolate [side 1] + 0.0002 undecaprenyl diphosphate [side 1] + 1e-05 thiamine diphosphate [side 1] + 0.0002 CoA [side 1] + 0.002 NAD(+) [side 1] + H2O [side 1] = BIOMASS [side 2] + 0.0064 Polysaccharide units Lactis specific [side 2] + 0.00074 DNA composition lactis specific [side 2] + 0.00015 Lipoteichoic acid n16 with 0 38 ala and 062 gal [side 2] + 0.119 Peptidoglycan [side 2] + 0.004201 Protein for biomass lactis specific v3 [side 2] + 0.00329 RNA biosynthesis lactis [side 2] + 0.000138 Cardiolipin lactis specific [side 2] + 9.6e-05 Diglucosyl 1 2 diacylglycerol [side 2] + 1.3e-05 1 lysyl phosphatidyl glycerol lactis specific [side 2] + 1.3e-05 Monoglucosyl 1 2 diacylglycerol [side 2] + 6.1e-05 Phospatidylglycerol Lactis specific [side 2] + 1e-05 (6S)-5,6,7,8-tetrahydrofolate [side 2] + 0.0002 undecaprenyl diphosphate [side 2] + 1e-05 thiamine diphosphate [side 2] + 0.0002 CoA [side 2] + 0.002 NAD(+) [side 2] + H2O [side 2]
Mass and charge balanced. Transport between compartments.
Compounds:
- Polysaccharide units Lactis specific (MNXM1092062; biggM:CPS_LLA)
- DNA composition lactis specific (MNXM1092065; biggM:DNA_LLA)
- Lipoteichoic acid n16 with 0 38 ala and 062 gal (MNXM1092214; biggM:LTAAlaGal_LLA)
- Peptidoglycan (MNXM1092422; biggM:PG)
- Protein for biomass lactis specific v3 (MNXM1092428; biggM:PROT_LLA_v3)
- RNA biosynthesis lactis (MNXM1092432; biggM:RNA_LLA)
- Cardiolipin lactis specific (MNXM1092716; biggM:clpn_LLA)
- Diglucosyl 1 2 diacylglycerol (MNXM1092747; biggM:d12dg_LLA)
- 1 lysyl phosphatidyl glycerol lactis specific (MNXM1093319; biggM:lyspg_LLA)
- Monoglucosyl 1 2 diacylglycerol (MNXM1093320; biggM:m12dg_LLA)
- Phospatidylglycerol Lactis specific (MNXM1093946; biggM:pg_LLA)
- (6S)-5,6,7,8-tetrahydrofolate (MNXM1103936; chebi:57453), C19H21N7O6, charge -2, SMILES NC1=NC2=C(N[C@@H](CNC3=CC=C(C(=O)N[C@@H](CCC(=O)[O-])C(=O)[O-])C=C3)CN2)C(=O)N1
- undecaprenyl diphosphate (MNXM1364680; chebi:53042), C55H92O7P2, charge 0, SMILES CC(C)=CCCC(C)=CCCC(C)=CCCC(C)=CCCC(C)=CCCC(C)=CCCC(C)=CCCC(C)=CCCC(C)=CCCC(C)=CCCC(C)=CCOP(=O)(O)OP(=O)(O)O
- thiamine diphosphate (MNXM256; chebi:58937), C12H16N4O7P2S, charge -2, SMILES CC1=NC(N)=C(C[N+]2=CSC(CCOP(=O)([O-])OP(=O)([O-])[O-])=C2C)C=N1
- CoA (MNXM727276; chebi:57287), C21H32N7O16P3S, charge -4, SMILES CC(C)(COP(=O)([O-])OP(=O)([O-])OC[C@H]1O[C@@H](N2C=NC3=C2N=CN=C3N)[C@H](O)[C@@H]1OP(=O)([O-])[O-])[C@@H](O)C(=O)NCCC(=O)NCCS
- NAD(+) (MNXM8; chebi:57540), C21H26N7O14P2, charge -1, SMILES NC(=O)C1=CC=C[N+]([C@@H]2O[C@H](COP(=O)([O-])OP(=O)([O-])OC[C@H]3O[C@@H](N4C=NC5=C4N=CN=C5N)[C@H](O)[C@@H]3O)[C@@H](O)[C@H]2O)=C1
- H2O (WATER; mnx:WATER), H2O, charge 0, SMILES [H]O[H]
- BIOMASS (BIOMASS; mnx:BIOMASS)

The same reaction in each source database:
- BiGG BIOMASS_LLA_noATPnoH (Biomass equation LLA specific): 0.0002 Coenzyme A [model boundary] + H2O H2O [model boundary] + 0.002 Nicotinamide adenine dinucleotide [model boundary] + 1e-05 5,6,7,8-Tetrahydrofolate [model boundary] + 1e-05 Thiamine diphosphate [model boundary] + 0.0002 Undecaprenyl diphosphate [model boundary] + 0.0064 Polysaccharide units Lactis specific [model boundary] + 0.00074 DNA composition  lactis specific [model boundary] + 0.00015 Lipoteichoic acid  n16  with 0 38 ala and 062 gal [model boundary] + 0.119 Peptidoglycan [model boundary] + 0.004201 Protein for biomass  lactis specific  v3 [model boundary] + 0.00329 RNA biosynthesis  lactis [model boundary] + 0.000138 Cardiolipin  lactis specific [model boundary] + 9.6e-05 Diglucosyl 1 2 diacylglycerol [model boundary] + 1.3e-05 1 lysyl phosphatidyl glycerol  lactis specific [model boundary] + 1.3e-05 Monoglucosyl 1 2 diacylglycerol [model boundary] + 6.1e-05 Phospatidylglycerol  Lactis specific [model boundary] = BIOMASS [cytosol] + 0.0002 Coenzyme A [cytosol] + H2O H2O [cytosol] + 0.002 Nicotinamide adenine dinucleotide [cytosol] + 1e-05 5,6,7,8-Tetrahydrofolate [cytosol] + 1e-05 Thiamine diphosphate [cytosol] + 0.0002 Undecaprenyl diphosphate [cytosol] + 0.0064 Polysaccharide units Lactis specific [cytosol] + 0.00074 DNA composition  lactis specific [cytosol] + 0.00015 Lipoteichoic acid  n16  with 0 38 ala and 062 gal [cytosol] + 0.119 Peptidoglycan [cytosol] + 0.004201 Protein for biomass  lactis specific  v3 [cytosol] + 0.00329 RNA biosynthesis  lactis [cytosol] + 0.000138 Cardiolipin  lactis specific [cytosol] + 9.6e-05 Diglucosyl 1 2 diacylglycerol [cytosol] + 1.3e-05 1 lysyl phosphatidyl glycerol  lactis specific [cytosol] + 1.3e-05 Monoglucosyl 1 2 diacylglycerol [cytosol] + 6.1e-05 Phospatidylglycerol  Lactis specific [cytosol]
